Possible Homo sapiens genes, matched automatically to the figure's text: NFKB1, IL1A, RELB, RELA, NFKB2, MYOC, REL

Caption: Schematic Representation A model is depicted illustrating the possible positive (retained MYOC mutants) and negative (WT MYOC) feedback loops controlling the IL1A/NFkappaB pathway in TBM cells.
Paper: Glaucomatous MYOC mutations activate the IL-1/NF-κB inflammatory stress response and the glaucoma marker SELE in trabecular meshwork cells. Tatsuo Itakura, et al. Mol Vis. 2015;21:1071-1084. PMC4575906, Figure 6
Pathway figure: Schematic Representation A model is depicted illustrating the possible positive (retained MYOC mutants) and negative (WT MYOC) feedback loops controlling the IL1A/NFkappaB pathway in TBM cells
